WNT/B‐catenin dependent transcription: A tissue‐specific business
The WNT/β‐catenin dependent transcription: A tissue‐specific business. Simon Söderholm, et al. WIREs Mech Dis. 2021 May-Jun;13(3):e1511. PMC9285942, F1

Schematic representation of the canonical Wnt signaling pathway. Key events along the pathway are numbered within the figure and described in the legend. The different types of relation between the pathway components are listed in the legend in the top‐right corner, and are represented in the diagram in red if they occur in the OFF state (when WNT ligands are absent), and in green if they take place in the ON state (when WNT binds to the receptor). Briefly, WNT proteins are produced and secreted by a cell. Upon reaching target cell, the WNT proteins trigger a cascade of intracellular events when they contact the Frizzled receptor and LRP co‐receptor located at the membrane surface. The receptor complex recruits the cytosolic protein Disheveled (DSH), which plays an important role in the inhibition of the β‐catenin destruction complex, composed by GSK3, AXIN, CK1, and APC. Free cytosolic β‐catenin is commonly phosphorylated by the destruction complex and thus marked for degradation. When the destruction complex is inhibited, increased levels of β‐catenin causes its translocation to the nucleus. Here, β‐catenin physically binds to the TCF/LEF family of transcription factors and is thought to displace the TLE/Groucho co‐repressors via not completely understood mechanisms. β‐catenin subsequently recruits a series of transcriptional co‐factors required for the activation of Wnt target genes

Candidate Homo sapiens genes, from OCR of the figure and alias matching: GSK3B, APC, CTNNB1
Candidate Mus musculus genes, from OCR of the figure and alias matching: Gsk3b, Apc, 106821731, Ctnnb1
